MNXR172009: reaction in the MetaNetX namespace

Reaction: holo-[ACP] (MNXM1091285) + ATP (MNXM3) + dodecanoate (MNXM402) = diphosphate (MNXM11) + Dodecanoyl-[acyl-carrier protein] (MNXM726234) + AMP (MNXM728294)
Not balanced or not checked.
Compounds:
- holo-[ACP] (MNXM1091285; rheaG:9685)
- ATP (MNXM3; chebi:30616), C10H12N5O13P3, charge -4, SMILES NC1=NC=NC2=C1N=CN2[C@@H]1O[C@H](COP(=O)([O-])OP(=O)([O-])OP(=O)([O-])[O-])[C@@H](O)[C@H]1O
- dodecanoate (MNXM402; chebi:18262), C12H23O2, charge -1, SMILES CCCCCCCCCCCC(=O)[O-]
- diphosphate (MNXM11; chebi:33019), HO7P2, charge -3, SMILES [H]OP(=O)([O-])OP(=O)([O-])[O-]
- Dodecanoyl-[acyl-carrier protein] (MNXM726234; keggC:C05223), C12H23OS*, charge 0, SMILES [*]SC(=O)CCCCCCCCCCC
- AMP (MNXM728294; chebi:456215), C10H12N5O7P, charge -2, SMILES NC1=NC=NC2=C1N=CN2[C@@H]1O[C@H](COP(=O)([O-])[O-])[C@@H](O)[C@H]1O

The same reaction in each source database:
- Rhea 63620: dodecanoate + holo-[ACP] + ATP = dodecanoyl-[ACP] + AMP + diphosphate
